A compound

Properties
- Formula: C20H32
- Exact mass: 272.2504
- Mol weight: 272.47

Reactions
- Copalyl diphosphate <=> this compound + Diphosphate (R06301, EC 4.2.3.18)
- this compound + [Reduced NADPH---hemoprotein reductase] + Oxygen <=> Abietinol + [Oxidized NADPH---hemoprotein reductase] + H2O (R06351, EC 1.14.14.144)

Pathways
- Diterpenoid biosynthesis (map00904)
- Biosynthesis of terpenoids and steroids (map01062)
- Metabolic pathways (map01100)
- Biosynthesis of secondary metabolites (map01110)

Classification
- Lipids > PR  Prenol lipids > PR01 Isoprenoids > PR0104 C20 isoprenoids (diterpenes) > PR010405 Abietane diterpenoids
- Phytochemical compounds > Terpenoids > Diterpenoids (C20) > Abietanes

This compound is (-)-Abietadiene.
KEGG compound C11878
Also called: Abietadiene; Abieta-7,13-diene; (4aS,4bR,10aS)-7-Isopropyl-1,1,4a-trimethyl-1,2,3,4,4a,4b,5,6,10,10a-decahydrophenanthrene

Cross-references
- CAS: 35241-40-8
- PubChem: 14040
- ChEBI: 30232
- LIPIDMAPS: LMPR0104050002
- KNApSAcK: C00000868
- NIKKAJI: J668.689C
